SET and MYND domain-containing protein 5
KEGG ortholog K24635
Symbol: SMYD5, ZMYND23
EC: 2.1.1.-

Functional classification
* KEGG Orthology (KO) > Brite Hierarchies > Protein families: signaling and cellular processes > Domain-containing proteins not elsewhere classified
* Domain-containing proteins not elsewhere classified > Zinc finger domain-containing proteins > MYND-type zinc finger domain-containing proteins

Genes in model organisms
* Homo sapiens (human): SMYD5
* Mus musculus (house mouse): Smyd5
* Drosophila melanogaster (fruit fly): Smyd5
* Rattus norvegicus (rat): Smyd5
* Danio rerio (zebrafish): smyd5

References
* Shago M and Giguere V. Isolation of a novel retinoic acid-responsive gene by selection of genomic fragments derived from CpG-island-enriched DNA. Mol Cell Biol 16:4337-48 (1996) PMID:8754834
